5,6-dihydrouracil:NADP+ oxidoreductase
KEGG reaction R00978

[Equation]
5,6-Dihydrouracil + NADP+ <=> Uracil + NADPH + H+

[Compounds]
- NADPH (C00005, C21H30N7O17P3)
- NADP+ (C00006, C21H29N7O17P3)
- H+ (C00080, H)
- Uracil (C00106, C4H4N2O2)
- 5,6-Dihydrouracil (C00429, C4H6N2O2)

[Substrate-product pairs]
- NADPH / NADP+ (RC00001)
- Uracil / 5,6-Dihydrouracil (RC00072)

[Pathways]
- Pyrimidine metabolism (map00240)
- beta-Alanine metabolism (map00410)
- Pantothenate and CoA biosynthesis (map00770)
- Metabolic pathways (map01100)

[Modules]
- Pyrimidine degradation, uracil => beta-alanine, thymine => 3-aminoisobutanoate (M00046)

[Enzymes]
- dihydropyrimidine dehydrogenase (NADP+) (EC 1.3.1.2)

[Orthologs]
- dihydropyrimidine dehydrogenase (NADP+) (DPYD, K00207): human DPYD; Arabidopsis PYD1

[Cross-references]
- RHEA: 18096
